Organism: Homo sapiens
Source: CollecTRI2
Regulator class: DNA-binding transcription factor
Content: signed links from curated resources and from text mining of abstracts (ExTRI2); counts in brackets are statements of an increase or a decrease

Targets with no sign in the literature, given a positive sign by the database's default rules (1):
- MAP2K5 (mitogen-activated protein kinase kinase 5): ExTRI2; PMID 30111810

Regulator: SKOR1 (SKI family transcriptional corepressor 1)
